PBK (PDZ binding kinase)
Homo sapiens, iPTMnet

Substrates (phosphorylation sites) (6):
- NFKBIA (NFKB inhibitor alpha): S32 (RLIMS-P); PMID 23250755
- H3C1 (H3 clustered histone 1): S11 (SIGNOR); PMID 16982762
- AKT1 (AKT serine/threonine kinase 1): S473 (RLIMS-P); PMID 21996732
- PTEN (phosphatase and tensin homolog): S380 (SIGNOR); PMID 24012691
- PRDX1 (peroxiredoxin 1): S32 (SIGNOR); PMID 20647304
- GPSM2 (G protein signaling modulator 2): T457 (SIGNOR); PMID 20589935
